Compound: Tetralin
KEGG compound C14114
Also called: 1,2,3,4-Tetrahydronaphthalene

Properties
  Formula: C10H12
  Exact mass: 132.0939
  Mol weight: 132.20

Reactions
  Tetralin <=> 5,6,7,8-Tetrahydro-2-naphthoic acid (R06901)

Pathways
  Naphthalene degradation (map00626)
  Microbial metabolism in diverse environments (map01120)

Cross-references
  CAS: 119-64-2
  PubChem: 854350
  NIKKAJI: J2.002H
